gjd1a (ZFIN:ZDB-GENE-080723-77)
GO-CAM causal activity model. Organism: Danio rerio.

Annotated activities:
- gjd1a acts causally upstream of or within synapse assembly [PMID 28530549]
Other statements:
- gjd1a (located in asymmetric synapse) [PMID 28530549]
- gjd1a (located in postsynaptic membrane) [PMID 28530549]